Neural Substrates for Behaviorally Conditioned Immunosuppression in the Rat
Neural Substrates for Behaviorally Conditioned Immunosuppression in the Rat. Gustavo Pacheco-López, et al. J Neurosci. 2005 Mar 2;25(9):2330-2337. PMC6726099, F5

Conditioned immunosuppression model. The present results indicate that the IC may play an associative role being necessary to acquire and evoke the behavioral conditioned immune response. The Am seems to mediate the input of visceral information that is required at the acquisition time, whereas VMH lesions disrupt the brain to immune communication necessary to evoke the immunological conditioned response. At the acquisition time, there are two main possible afferent routes for the UCS (intraperitoneal CsA): indirect afferent route, the CsA may disrupt the peripheral cytokine homeostasis, which could be detected by the CNS immunesensing capacities (e.g., vagus nerve); direct afferent route, the CsA might reach the CNS through those brain areas with a weak BBB, like circumventricular organs, subsequently signaling to forebrain structures. At the evocation time, the neocortical-immune axis, with hypothalamic relays (VMH/LHA) and sympathetic peripheral mechanism, seems to be the efferent pathway through which the brain is able to modify peripheral immune functions. CR, Conditioned response; CVOs, circumventricular organs.
